Organism: Pseudomonas aeruginosa PAO1
Source: PAMDB

Proteins:
S-adenosylmethionine synthase (metK, PA0546); 5-methyltetrahydropteroyltriglutamate--homocysteine methyltransferase (metE, PA1927)

Metabolites:
ATP; Water; phosphate; diphosphate; L-Homocysteine; L-Methionine; S-Adenosylmethionine; N5-methyl--tetrahydropteroyl tri-L-glutamate; tetrahydropteroyl tri-L-glutamate

Pathway: methionine and S -adenosylmethionine synthesis (PWY-802)